Fluorobenzoate degradation; rn01100 Metabolic pathways; rn01120 Microbial metabolism in diverse environments; rn01220 Degradation of aromatic compounds in Acinetobacter baumannii ATCC 19606 = CIP 70.34 = JCM 6841
Subsystem of Curated model of A. baumannii ATCC 19606 (BioModels MODEL2406250008), a genome-scale metabolic model of Acinetobacter baumannii ATCC 19606 = CIP 70.34 = JCM 6841. It holds 4 reactions and 4 genes.

reaction | equation | compartment | EC | gene rule | PMID
R08109: 3-fluorobenzoate,NADH:oxygen oxidoreductase (1,2-hydroxylating) | NADH + Oxygen + H+ + 3-Fluorobenzoate <=> NAD+ + 5-Fluorocyclohexadiene-cis,cis-1,2-diol-1-carboxylate | cytoplasm | 1.14.12.10 | PROKKA_03468 and PROKKA_03467 and PROKKA_03469 | -
R08112: 5-Fluorocyclohexadiene-cis,cis-1,2-diol-1-carboxylate:NAD+oxidoreductase (decarboxylating) | NAD+ + 5-Fluorocyclohexadiene-cis,cis-1,2-diol-1-carboxylate <=> NADH + CO2 + H+ + 4-Fluorocatechol | cytoplasm | 1.3.1.25 | PROKKA_03466 | -
R08113: 4-fluorocyclohexadiene-cis,cis-1,2-diol-1-carboxylate:NAD+oxidoreductase (decarboxylating) | NAD+ + 4-Fluorocyclohexadiene-cis,cis-1,2-diol-1-carboxylate <=> NADH + CO2 + H+ + 4-Fluorocatechol | cytoplasm | 1.3.1.25 | PROKKA_03466 | -
R08110: 4-fluorobenzoate,NADH:oxygen oxidoreductase (1,2-hydroxylating) | NADH + Oxygen + H+ + 4-Fluorobenzoate <=> NAD+ + 4-Fluorocyclohexadiene-cis,cis-1,2-diol-1-carboxylate | cytoplasm | 1.14.12.10 | PROKKA_03468 and PROKKA_03467 and PROKKA_03469 | -